Organism: Buchnera aphidicola subsp. Acyrthosiphon pisum (strain APS) (Acyrthosiphon pisum symbiotic bacterium)

Sub-pathway: N-acetyl-alpha-D-glucosamine 1-phosphate from alpha-D-glucosamine 6-phosphate (route II)
Step 2 of 2: Bifunctional protein GlmU, gene glmU (BU027), UniProt P57139, EC 2.7.7.23, 2.3.1.157
  alpha-D-glucosamine 1-phosphate + acetyl-CoA = N-acetyl-alpha-D-glucosamine 1-phosphate + CoA + H(+) [RHEA:13725]
  N-acetyl-alpha-D-glucosamine 1-phosphate + UTP + H(+) = UDP-N-acetyl-alpha-D-glucosamine + diphosphate [RHEA:13509]
  Cofactors: Mg(2+)
  Location: Cytoplasm
  Function: Catalyzes the last two sequential reactions in the de novo biosynthetic pathway for UDP-N-acetylglucosamine (UDP-GlcNAc). The C-terminal domain catalyzes the transfer of acetyl group from acetyl coenzyme A to glucosamine-1-phosphate (GlcN-1-P) to produce N-acetylglucosamine-1-phosphate (GlcNAc-1-P), which is converted into UDP-GlcNAc by the transfer of uridine 5-monophosphate (from uridine 5-triphosphate), a reaction catalyzed by the N-terminal domain.
  Evidence for the pathway: by sequence model

Sub-pathway: UDP-N-acetyl-alpha-D-glucosamine from N-acetyl-alpha-D-glucosamine 1-phosphate
Step 1 of 1: Bifunctional protein GlmU, gene glmU (BU027), UniProt P57139, EC 2.7.7.23, 2.3.1.157
  alpha-D-glucosamine 1-phosphate + acetyl-CoA = N-acetyl-alpha-D-glucosamine 1-phosphate + CoA + H(+) [RHEA:13725]
  N-acetyl-alpha-D-glucosamine 1-phosphate + UTP + H(+) = UDP-N-acetyl-alpha-D-glucosamine + diphosphate [RHEA:13509]
  Cofactors: Mg(2+)
  Location: Cytoplasm
  Function: Catalyzes the last two sequential reactions in the de novo biosynthetic pathway for UDP-N-acetylglucosamine (UDP-GlcNAc). The C-terminal domain catalyzes the transfer of acetyl group from acetyl coenzyme A to glucosamine-1-phosphate (GlcN-1-P) to produce N-acetylglucosamine-1-phosphate (GlcNAc-1-P), which is converted into UDP-GlcNAc by the transfer of uridine 5-monophosphate (from uridine 5-triphosphate), a reaction catalyzed by the N-terminal domain.
  Evidence for the pathway: by sequence model

Pathway: UDP-N-acetyl-alpha-D-glucosamine biosynthesis (nucleotide-sugar biosynthesis) in Buchnera aphidicola subsp. Acyrthosiphon pisum (strain APS) (Acyrthosiphon pisum symbiotic bacterium).
